Model of the role of MAPK cascades in cardiomyocyte hypertrophy
MAPK Signaling in Cardiovascular Health and Disease: Molecular Mechanisms and Therapeutic Targets. Anthony J. Muslin. Clin Sci (Lond). ;115(7):203-218. PMC2707780, Figure 1

Model of the role of MAPK cascades in cardiomyocyte hypertrophy. In response to pressure overload, there is an intramyocardial release of ligands such as endothelin-1 (ET-1), angiotensin II (AngII) and norepinephrine (NE), growth factors such as fibroblast growth factor 1 (FGF1), and cytokines. These extracellular factors bind to and activate transmembrane G protein-coupled receptors (GPCR), receptor tyrosine kinases (RTK) and cytokine receptors (not depicted). Activated transmembrane receptors, in turn, directly activate intracellular signaling proteins, including G proteins (Gq/11) and the Grb2/SoS complex that promote activation of MAPK cascades and the Ca++/Calmodulin (CaM)-Calcineurin A (CnA)-NFAT3/4 cascade. Activation of these signaling cascades modulates the growth of cardiomyocytes in the manner depicted. Specifically, ERK MAPK phosphorylates a variety of targets that may contribute to cardiomyocyte growth, including the transcription factors Elk-1 and GATA4, and several proteins that regulate the translational machinery, including tuberin (TSC2 gene product), Mnk1 and p90RSK. On the other hand, JNK and p38 MAPK phosphorylate NFAT family members, resulting in inhibition of the calcineurin-NFAT hypertrophic pathway.

Automatic matches of the figure's words to Homo sapiens gene names (unchecked): NFATC4, SOS2, TSC2, NFATC3, RPS6KA2, MAPK8, MAPK9, MAP2K4, GNA15, SOS1, MKNK1, RPS6KA1, MAPK1, GNA11, MTOR, GNA14, GRB2, ELK1, MAP2K6, MAPK14, GNAQ, MAP2K7, MAPK12, MAP2K3, KRIT1, GATA4, MAPK10, MAPK11, RAF1, MAPK13, FGF1, MAPK3, BRAF, NMUR1, RPS6KA3, RPS6KA5, RPS6KA6, RPS6KA4, EDN1
